pyruvate formate lyase activating enzyme
KEGG ortholog K04069
Symbol: pflA, pflC, pflE
EC: 1.97.1.4

## Reactions catalysed
* S-Adenosyl-L-methionine + Dihydroflavodoxin + Protein glycine <=> 5'-Deoxyadenosine + L-Methionine + Flavodoxin semiquinone + Protein glycin-2-yl radical (R04710)

## Functional classification
* KEGG Orthology (KO) > Not Included in Pathway or Brite > Unclassified: metabolism > Enzymes with EC numbers
* Enzymes > 1. Oxidoreductases > 1.97  Other oxidoreductases > 1.97.1  Sole sub-subclass for oxidoreductases that do not belong in the other subclasses > 1.97.1.4  [formate-C-acetyltransferase]-activating enzyme

## Genes in model organisms
* Escherichia coli K-12 MG1655: ybiY, pflA, pflC
* Mycobacterium tuberculosis H37Rv: pflA
* Pseudomonas aeruginosa PAO1: nrdG

## Cross-references
* COG: COG1180
* GO: 0008862

## References
* Buis JM and Broderick JB. Pyruvate formate-lyase activating enzyme: elucidation of a novel mechanism for glycyl radical formation. Arch Biochem Biophys 433:288-96 (2005) doi:10.1016/j.abb.2004.09.028
* Reizer J et al. Novel phosphotransferase system genes revealed by bacterial genome analysis--a gene cluster encoding a unique Enzyme I and the proteins of a fructose-like permease system. Microbiology (Reading) 141 ( Pt 4):961-71 (1995) PMID:7773398
